Bifunctional coenzyme A synthase (gene COASY, UniProt Q13057, HMDBP01886, locus 17q12-q21); also called CoA synthase, DPCK, DPCOAK, Dephospho-CoA kinase, Dephospho-CoA pyrophosphorylase, Dephosphocoenzyme A kinase, NBP, POV-2, PPAT, Pantetheine-phosphate adenylyltransferase, Phosphopantetheine adenylyltransferase

Organism: Homo sapiens
Type: enzyme
EC: 2.7.7.3, 2.7.1.24
Location: Cytoplasm
General function: Involved in catalytic activity
Specific function: Bifunctional enzyme that catalyzes the fourth and fifth sequential steps of CoA biosynthetic pathway. The fourth reaction is catalyzed by the phosphopantetheine adenylyltransferase, coded by the coaD domain; the fifth reaction is catalyzed by the dephospho-CoA kinase, coded by the coaE domain. May act as a point of CoA biosynthesis regulation.
Domains: CTP_transf_2 (PF01467), CoaE (PF01121)

Reactions
reaction R03035 (experimental data)
reaction R00130 (experimental data)

Associated metabolites
Pantetheine 4'-phosphate; Dephospho-CoA; Coenzyme A; Pyrophosphate; Adenosine triphosphate; ADP; Phosphate

Pathways
coenzyme A biosynthesis; Pantothenate and CoA Biosynthesis (SMP00027); Pantothenate and CoA biosynthesis (map00770)

Gene Ontology
Biological process: coenzyme A biosynthetic process; pantothenate metabolic process
Cellular component: nucleus; mitochondrial outer membrane
Function: dephospho-coa kinase activity; nucleotidyltransferase activity; transferase activity; transferase activity, transferring phosphorus-containing groups; kinase activity; nucleoside binding; purine nucleoside binding; adenyl nucleotide binding; adenyl ribonucleotide binding; atp binding; catalytic activity; binding
Molecular function: ATP binding; dephospho-CoA kinase activity; pantetheine-phosphate adenylyltransferase activity
Process: metabolic process; coenzyme a biosynthetic process; coenzyme biosynthetic process; cellular metabolic process; biosynthetic process; coenzyme metabolic process; cofactor metabolic process

References
PMID 14702039, PMID 15489334, PMID 19690332, PMID 15302935, PMID 18088087, PMID 16625196, PMID 11923312, PMID 11994049, PMID 8529999, PMID 16460672